Ortholog: SET domain-containing protein 5
KEGG ortholog K23216
Symbol: SETD5

## Diseases
* Autosomal dominant intellectual developmental disorder (H00773)

## Functional classification
* KEGG Orthology (KO) > Brite Hierarchies > Protein families: genetic information processing > Chromosome and associated proteins
* Chromosome and associated proteins > Eukaryotic type > Histone modification proteins > Other histone modification proteins

## Genes in model organisms
* Homo sapiens (human): SETD5
* Mus musculus (house mouse): Setd5
* Rattus norvegicus (rat): Setd5
* Danio rerio (zebrafish): setd5

## References
* Grozeva D et al. De novo loss-of-function mutations in SETD5, encoding a methyltransferase in a 3p25 microdeletion syndrome critical region, cause intellectual disability. Am J Hum Genet 94:618-24 (2014) doi:10.1016/j.ajhg.2014.03.006
